SBML model, repository CovertLab/NetworkPainter: TCR Signaling

Title: TCR Signaling
Subject: The adaptive phase of the immune response begins with engagement on CD4+ helper T cells of the T cell antigen receptor (TCR) by its ligand, a small foreign peptide bound to a cell surface protein of the class II major histocompatibility complex (peptide-MHC) expressed on an antigen-presenting cell. This engagement initiates a series of biochemical events that can differentially signal the naive T cell to: 1) enter into a pathway leading to generation of effector T cells with the onset of rapid proliferation and production of effector cytokines; 2) enter into a state of antigenic non-responsiveness known as anergy; or 3) die by apoptosis. The type of response elicited depends on multiple factors including the affinity of the interaction, the duration of the interaction, and the presence or absence of various costimulatory signaling inputs such as those provided by the CD4 coreceptor and the CD28 costimulatory receptor.
References - Yanping Huang and Ronald L. Wange (2004). T Cell Receptor Signaling: Beyond Complex Complexes. J. Biol. Chem. 279 (28): 28827-28830.
Author: Jonathan Karr
Creator: NetworkAnalyzer
Created: Tue Mar 31 2009 09:45:48 PM

Compartments: Media (size 1); Cytosol (size 1); Nucleus (size 1); Media_Cytosol_Membrane (size 1); Cytosol_Nucleus_Membrane (size 1)

Species
- Peptide-MHC [Media]: symbol Peptide_MHC; initial false
- CD40 [Media_Cytosol_Membrane]: initial false
- TCR/CD3 [Media_Cytosol_Membrane]: symbol TCR_CD3
- Lck [Cytosol]
- ZAP70 [Cytosol]
- Itk [Cytosol]
- Akt [Cytosol]
- NFAT [Cytosol]: symbol NFAT_cytoplasm; initial false
- NFAT [Nucleus]: symbol NFAT_nucleus
- c-Fos [Nucleus]: symbol c_Fos
- c-Jun [Nucleus]: symbol c_Jun
- p50 [Nucleus]: symbol p50_nucleus
- p65 [Nucleus]: symbol p65_nucleus
- p50 [Cytosol]: symbol p50_cytoplasm
- p65 [Cytosol]: symbol p65_cytoplasm
- IκB [Cytosol]: symbol IkB
- IKK [Cytosol]: initial false
- RasGRP [Cytosol]: initial false
- Ras [Cytosol]
- Raf-1 [Cytosol]: symbol Raf_1
- MEK [Cytosol]
- ERK [Cytosol]
- PKCθ [Cytosol]: symbol PKCt
- COT [Cytosol]
- NIK [Cytosol]
- CAMKII [Cytosol]
- CARMA1 [Cytosol]: initial false
- Bcl10 [Cytosol]: initial false
- MALT1 [Cytosol]: initial false
- UBC13 [Cytosol]: initial false
- Gene Expression [Nucleus]: symbol gene_expression_NFAT
- Gene Expression [Nucleus]: symbol gene_expression_ap1
- Gene Expression [Nucleus]: symbol gene_expression_nfkb
- IL-2 [Nucleus]: symbol IL_2
- PI3K [Cytosol]: initial false
- Nck [Cytosol]: initial false
- Vav1 [Cytosol]: initial false
- SLP76 [Cytosol]: initial false
- PLCγ1 [Cytosol]: symbol PLCy1; initial false
- LAT [Cytosol]: initial false
- Cytoskeleton Reorganization [Cytosol]: symbol cytoskeleton_reorganization

Rules and equations
- TCR_CD3 = Peptide_MHC
- Lck = CD40
- ZAP70 = TCR_CD3
- Itk = Lck and ZAP70
- Akt = Itk
- NFAT_nucleus = NFAT_cytoplasm
- c_Fos = ERK
- c_Jun = PKCt
- p50_nucleus = p50_cytoplasm
- p65_nucleus = p65_cytoplasm
- p50_cytoplasm = not IkB
- p65_cytoplasm = not IkB
- IkB = not (IKK and NIK and CAMKII and UBC13)
- Ras = RasGRP
- Raf_1 = Ras
- MEK = Raf_1
- ERK = MEK
- PKCt = cytoskeleton_reorganization
- COT = Akt
- NIK = COT
- CAMKII = PKCt
- gene_expression_NFAT = NFAT_nucleus
- gene_expression_ap1 = c_Fos and c_Jun
- gene_expression_nfkb = p50_nucleus and p65_nucleus
- IL_2 = gene_expression_nfkb
- cytoskeleton_reorganization = Nck and Vav1